Organism: Homo sapiens

Regulation collected from pathway and interaction resources:
ATM (Serine-protein kinase ATM) acts on [this gene product] [SPIKE; PMID 17525332]
BCR (Breakpoint cluster region protein) acts on [this gene product] [PhosphoPoint, SPIKE; PMID 15494376]
AR (Androgen receptor) regulates transcription of [this gene product] [HTRIdb; PMID 20610535]
Binding partners, no direction known: GNAI1 [HINT, HPRD, Lit-BM-17; PMID 11387333, 33961781, 26186194]; GNAI3 [HINT, HPRD, Lit-BM-17; PMID 11387333, 33961781, 26186194]; ITGB3 [DOMINO, SPIKE; PMID 12606711]

Intercellular roles and location: intracellular, receptor, transmembrane

Target: RGS12
Identifier: O14924
Protein name: Regulator of G protein signaling 12